SynGO synapse annotation of CHRNG
Organism: Bos taurus
Type: Gene Ontology causal activity model
Rationale: Background: The nACHR epsilon subunit is expressed during fetal development and are replaced gradually by the nAChR gamma subunit. This paper proposes this idea for the first time. Fig.1+2: nAChRs expressed in oocytes that contain the epsilon or the gamma subunit display difference (in combination with the alpha1, beta1 and delta subunits) in their gating properties. Table 1: Comparison of single channel properties in fetal and adult muscle show differences in single channel properties that resemble properties of nAChRs that contain the epsilon or the gamma subunit expressed in oocytes. Fig.4: The epsilon and gamma nACHR subunits are differentially expressed in a fetal to adult muscle tissue. This shows that there is a developmental switch from the epsilon to the gamma subunit containing receptor subtype. This observation matches the Ephys observations in oocytes and fetal/adult muscle tissue.. Experimental description: Data is on fetal and adult bovine muscle tissue.
Gene products: CHRNG

Annotated activities:
1. transmitter-gated monoatomic ion channel activity involved in regulation of postsynaptic membrane potential, enabled by CHRNG [cell-based assay, over expression analysis, patch-clamp recording: PMID 2423878]
   occurs in: neuromuscular junction [PMID 2423878]